microRNA: hsa-miR-4473
Species: Homo sapiens
Database: DIANA-TarBase

Experimentally supported targets (51):
ABI1 ARPP19 C5orf22 CASC3 CCDC6 CCNE2 CERT1 CKAP2 CLCC1 COPA DIS3 DPH6 EGLN1 EIF2A ERP44 ETHE1 FEM1B FLNA FNDC3B GTF3C4 GUCY1B1 KIAA0319L KLF2 LIX1L LYN
MAP4 MCL1 MTA3 MTRFR NHSL1 NUP133 OCRL OSBPL8 PAFAH1B2 PICALM PRDM2 QSER1 RORA SAMD8 SEPTIN2 SLC30A7 SNX10 TNRC6A TRMO UBP1 UCHL5 UPP1 USF3 XRCC2 ZNF436
ZNF850
